Enzyme: PTPRF
Organism: Homo sapiens
Modification: phosphorylation
Protein name: Receptor-type tyrosine-protein phosphatase F

Substrates and sites (the sources may list a subunit or partner of the modifying enzyme):
1. AKT1: Ser473 [SIGNOR; PMID 15896785]
2. DAPK1: Tyr490 [SIGNOR; PMID 17803936]; Tyr491 [SIGNOR; PMID 17803936]
3. FYN: Tyr420 [SIGNOR; PMID 12496362]; Tyr531 [SIGNOR; PMID 12496362]
4. INSR: Tyr999 [SIGNOR; PMID 10734133, 1303753]; Tyr1185 [SIGNOR; PMID 10734133, 1303753]; Tyr1189 [SIGNOR; PMID 10734133, 1303753]; Tyr1190 [SIGNOR; PMID 10734133, 1303753]
5. RET: Tyr1062 [SIGNOR; PMID 11121408]